8,8a-deoxyoleandolide synthase 1
KEGG ortholog K16007
Symbol: oleAI

[Reactions catalysed]
- Malonyl-CoA + 6 Methylmalonyl-CoA + 6 NADPH + 6 H+ <=> 8,8a-Deoxyoleandolide + 7 CoA + 7 CO2 + H2O + 6 NADP+ (R06453)

[Pathways]
- Biosynthesis of 12-, 14- and 16-membered macrolides (map00522)
- Type I polyketide structures (map01052)
- Metabolic pathways (map01100)
- Biosynthesis of secondary metabolites (map01110)

[Modules]
- Oleandomycin biosynthesis, malonyl-CoA + methylmalonyl-CoA => 8,8a-deoxyoleandolide => oleandomycin (M00775)

[Functional classification]
- KEGG Orthology (KO) > Brite Hierarchies > Protein families: metabolism > Polyketide biosynthesis proteins
- Polyketide biosynthesis proteins > Polyketide synthase (PKS) > Modular type I PKS > cis-AT PKS > Oleandomycin synthase

[References]
- Shah S et al. Cloning, characterization and heterologous expression of a polyketide synthase and P-450 oxidase involved in the biosynthesis of the antibiotic oleandomycin. J Antibiot (Tokyo) 53:502-8 (2000) doi:10.7164/antibiotics.53.502
